Relations of Homo sapiens CEACAM21 in Comparative Toxicogenomics Database, through Pathway Commons
Pathway Commons computed the links between genes from records about chemicals. Many just mean that two genes share a chemical or a treatment in the cited papers.

CEACAM21 has its expression controlled by PPARA [PMID 19710929].
CEACAM21 is affected by CGP 52608 [PMID 28238834]; S-(1,2-dichlorovinyl)-L-cysteine [PMID 35811015]; amphotericin B [PMID 28534445]; arsenite(3-) [PMID 22959463]; benzo[a]pyrene [PMID 27901495]; lipopolysaccharide [PMID 35811015]; perfluorooctanoic acid [PMID 36326898]; pirinixic acid [PMID 19710929].
CEACAM21 is in a complex with RORA.